Pathway figure: Immunomediated Pan-cancer Regulation Networks are Dominant Fingerprints After Treatment of Cell Lines with Demethylation
Paper: Immunomediated Pan-cancer Regulation Networks are Dominant Fingerprints After Treatment of Cell Lines with Demethylation. Mariama El Baroudi, et al. Cancer Inform. 2016;15:45-64. PMC4849425, F2
Possible Homo sapiens genes, matched automatically to the figure's text: HLA-DRA, CBLC, CEBPA, HGF, TGFB3

Caption: (A) Pathway landscape. The top enriched pathways (with the q-value ≤0.001) are reported for the pan-cancer. Node color indicates enrichment frequency, ie, shared pathways among down- or upregulated genes. Therefore, blue indicated two cancers sharing, red indicates three cancers sharing, and gray indicates more than three cancers sharing. Edge color represents pathways enriched among downregulated genes (green) and upregulated genes (red). The edge size indicates the DEG number enriching the pathway. (B) Pan-cancer KEGG-disease map. Node color indicates enrichment frequency, ie, shared diseases among down- or upregulated genes in the pan-cancer. Blue: shared between two cancers; Red: shared between three cancers; Gray: shared between more than three cancers. Edge color indicates regulation sign, up (red) and down (green). Black links indicate genes connecting directly to disease pathways. (C) Pan-cancer gene-drug map. Red or green edges stand for up- or downregulation in our pan-cancer, respectively. Black links target genes and drugs that refer to the source (http://www.mycancergenome.org/) integrated in DGIdb. Disease boxes show color according to previous annotations. (D) Pan-cancer druggable gene-disease map. Search categories available in DGIdb allow to find druggable DEGs that are associated with diseases, and without having a direct known drug (removing all genes appearing in the drug map). Solid edges stand for curated gene category interactions, and dashed edges stand for predicted interactions. Disease boxes show color according to previous annotations.
